L-ascorbate biosynthesis VI (plants, myo-inositol pathway) (MetaCyc pathway; reactions matched in BKMS-react)

1. L-gulono-1,4-lactone + H2O = L-gulonate
   enzyme: gluconolactonase (EC 3.1.1.17) [Homo sapiens RGN; Mus musculus Rgn]; 1,4-lactonase (EC 3.1.1.25)
   note: natural substrates
   ids: KEGG R02933; MetaCyc RXN-8783; SABIO-RK 2792; BRENDA BS401264
2. L-gulono-1,4-lactone + oxidized c-type cytochrome = L-ascorbate + reduced c-type cytochrome + H+
   enzyme:  (EC 1.3.2.M1)
   note: natural substrates, generic, protein
   ids: MetaCyc RXN-14395
3. dioxygen + myo-inositol = aldehydo-D-glucuronate + H+ + H2O
   enzyme: inositol oxygenase (EC 1.13.99.1) [Homo sapiens MIOX; Mus musculus Miox; Arabidopsis thaliana MIOX1, MIOX2, MIOX4, MIOX5]
   note: natural substrates
   ids: MetaCyc MYO-INOSITOL-OXYGENASE-RXN
4. L-gulonate + NADP+ = aldehydo-D-glucuronate + NADPH + H+
   enzyme: glucuronate reductase (EC 1.1.1.19) [Homo sapiens AKR1A1; Mus musculus Akr1a1]
   note: natural substrates
   ids: MetaCyc GLUCURONATE-REDUCTASE-RXN
Gene names in square brackets are Swiss-Prot proteins with that EC number.